IL4: innate immunity interactions
Curated in InnateDB. Organism: Homo sapiens.

A2M interacts with IL4 (physical association). comigration in non denaturing gel electrophoresis, PMID 17725582
CEBPG interacts with IL4 (physical association; IL4 dna). electrophoretic mobility shift assay, PMID 7665092
Complex of 3 interactors (physical association). anti bait coimmunoprecipitation, kidney cell line, PMID 8266078
Complex of 4 interactors (physical association; EGR1 dna, IL4 dna). electrophoretic mobility supershift assay, T cell, T-lymphocyte cell line, PMID 19915002
EP300 interacts with IL4 (physical association; IL4 dna). chromatin immunoprecipitation assays, T cell, T-lymphocyte cell line, PMID 15286281
IL4 interacts with CEBPB (physical association; IL4 dna). chromatin immunoprecipitation assays, T cell, T-lymphocyte cell line, PMID 19915002
IL4 interacts with CREM (physical association; IL4 dna). electrophoretic mobility supershift assay, thymus, PMID 9545284
IL4 interacts with CYP2E1 (physical association; CYP2E1 dna). electrophoretic mobility shift assay, epithelial cell, liver cell line, PMID 15345327
IL4 interacts with EGR1 (physical association; EGR1 dna, IL4 dna). chromatin immunoprecipitation assays, T cell, T-lymphocyte cell line, PMID 19915002
IL4 interacts with GATA3 (physical association; IL4 dna). unspecified method, PMID 16266280; chromatin immunoprecipitation assay, T cell, peripheral blood, PMID 22039304; chromatin immunoprecipitation assay, lymphocyte, T-lymphocyte cell line, PMID 22226971; chromatin immunoprecipitation assay, T-helper 2 cell, peripheral blood mononuclear cell, PMID 21849680; chromatin immunoprecipitation assay, CD4-positive, alpha-beta T cell, umbilical cord, PMID 21989417
IL4 interacts with IL4R (physical association). protein cross-linking with a bifunctional reagent, umbilical vein endothelial cell line, PMID 8639787; saturation binding, T cell, T-lymphocyte cell line, PMID 2307934; protein cross-linking with a bifunctional reagent, kidney cell line, PMID 2278997; scintillation proximity assay, PMID 23597562; surface plasmon resonance array, fibroblast, PMID 16751391; x-ray crystallography, PMID 21889455
IL4 interacts with IRF2 (transcriptional regulation; IL4 dna). electrophoretic mobility supershift assay, lymphocyte, T-lymphocyte, PMID 12479817; chromatin immunoprecipitation assays, T cell, T-lymphocyte cell line, PMID 12479817
IL4 interacts with IRF4 (transcriptional regulation). electrophoretic mobility supershift assay, lymphocyte, T-lymphoblastic leukemia cell line, PMID 12374808
IL4 interacts with JUN (physical association; IL4 dna). chromatin immunoprecipitation assay, CD4-positive, alpha-beta T cell, umbilical cord, PMID 21989417
IL4 interacts with MYB (physical association; IL4 dna). chromatin immunoprecipitation assay, T cell, peripheral blood, PMID 22039304
IL4 interacts with NFATC2 (physical association; IL4 dna). unspecified method, PMID 8524816; unspecified method, PMID 10772943; chromatin immunoprecipitation assay, lymphocyte, T-lymphocyte cell line, PMID 22226971
IL4 interacts with RELA (physical association; IL4 dna). chromatin immunoprecipitation assays, T cell, T-lymphocyte cell line, PMID 19915002; chromatin immunoprecipitation assay, CD4-positive, alpha-beta T cell, umbilical cord, PMID 21989417
IL4 interacts with STAT3 (physical association; IL4 dna). chromatin immunoprecipitation assay, B cell, peripheral blood, PMID 21398617
IRF1 interacts with IL4 (transcriptional regulation; IL4 dna). electrophoretic mobility supershift assay, lymphocyte, T-lymphocyte, PMID 12479817; chromatin immunoprecipitation assays, T cell, T-lymphocyte cell line, PMID 12479817
MAPK1 interacts with IL4 (physical association; IL4 dna). chromatin immunoprecipitation assay, CD4-positive, alpha-beta T cell, umbilical cord, PMID 21989417
MAPK3 interacts with IL4 (physical association; IL4 dna). chromatin immunoprecipitation assay, CD4-positive, alpha-beta T cell, umbilical cord, PMID 21989417
NFATC1 interacts with IL4 (physical association; IL4 dna). unspecified method, PMID 8524816; electrophoretic mobility supershift assay, T cell, T-lymphocyte cell line, PMID 19915002; chromatin immunoprecipitation assay, B cell, peripheral blood, PMID 21398617; chromatin immunoprecipitation assay, CD4-positive, alpha-beta T cell, umbilical cord, PMID 21989417
YY1 interacts with IL4 (physical association; IL4 dna). chromatin immunoprecipitation assay, CD4-positive, alpha-beta T cell, umbilical cord, PMID 21989417